ITGA4
Organism: Homo sapiens

Complexes listed under this subunit:
A4/b7 integrin: ITGA4 x2, ITGB7 x2 [CellChatDB, CellPhoneDB, Cellinker, ComplexPortal, ICELLNET, PDB, SIGNOR; PMID 12297042, 22232704, 20118278, 33731188, 14755292, 19693543; PDB:3v4p, PDB:3v4v]